Tetrahydrofolate interconversion in Acinetobacter baumannii (strain AB307-0294)

Class: One-carbon metabolism

Member: Serine hydroxymethyltransferase, gene glyA (ABBFA_001136), UniProt B7GZR6, EC 2.1.2.1
  (6R)-5,10-methylene-5,6,7,8-tetrahydrofolate + glycine + H2O = (6S)-5,6,7,8-tetrahydrofolate + L-serine [RHEA:15481]
  Cofactors: pyridoxal 5'-phosphate
  Location: Cytoplasm
  Evidence for the pathway: by sequence model
